Organism: Burkholderia vietnamiensis (strain G4 / LMG 22486) (Burkholderia cepacia (strain R1808))

Sub-pathway: L-histidine from 5-phospho-alpha-D-ribose 1-diphosphate
Step 1 of 9: ATP phosphoribosyltransferase, gene hisG (Bcep1808_0403), UniProt A4JAW2, EC 2.4.2.17
  1-(5-phospho-beta-D-ribosyl)-ATP + diphosphate = 5-phospho-alpha-D-ribose 1-diphosphate + ATP [RHEA:18473]
  Location: Cytoplasm
  Evidence for the pathway: by sequence model
Step 1 of 9: ATP phosphoribosyltransferase regulatory subunit, gene hisZ (Bcep1808_1729), UniProt A4JEN0
  Location: Cytoplasm
  Function: Required for the first step of histidine biosynthesis. May allow the feedback regulation of ATP phosphoribosyltransferase activity by histidine.
  Evidence for the pathway: by sequence model
Step 2 of 9: Phosphoribosyl-ATP pyrophosphatase, gene hisE (Bcep1808_0412), UniProt A4JAX1, EC 3.6.1.31
  1-(5-phospho-beta-D-ribosyl)-ATP + H2O = 1-(5-phospho-beta-D-ribosyl)-5'-AMP + diphosphate + H(+) [RHEA:22828]
  Location: Cytoplasm
  Evidence for the pathway: by sequence model
Step 3 of 9: Phosphoribosyl-AMP cyclohydrolase, gene hisI (Bcep1808_0411), UniProt A4JAX0, EC 3.5.4.19
  1-(5-phospho-beta-D-ribosyl)-5'-AMP + H2O = 1-(5-phospho-beta-D-ribosyl)-5-[(5-phospho-beta-D-ribosylamino)methylideneamino]imidazole-4-carboxamide [RHEA:20049]
  Cofactors: Mg(2+), Zn(2+)
  Location: Cytoplasm
  Evidence for the pathway: by sequence model
Step 4 of 9: 1-(5-phosphoribosyl)-5-[(5-phosphoribosylamino)methylideneamino] imidazole-4-carboxamide isomerase, gene hisA (Bcep1808_0409), UniProt A4JAW8, EC 5.3.1.16
  1-(5-phospho-beta-D-ribosyl)-5-[(5-phospho-beta-D-ribosylamino)methylideneamino]imidazole-4-carboxamide = 5-[(5-phospho-1-deoxy-D-ribulos-1-ylimino)methylamino]-1-(5-phospho-beta-D-ribosyl)imidazole-4-carboxamide [RHEA:15469]
  Location: Cytoplasm
  Evidence for the pathway: by sequence model
Step 5 of 9: Imidazole glycerol phosphate synthase subunit HisF, gene hisF (Bcep1808_0410), UniProt A4JAW9, EC 4.3.2.10
  5-[(5-phospho-1-deoxy-D-ribulos-1-ylimino)methylamino]-1-(5-phospho-beta-D-ribosyl)imidazole-4-carboxamide + L-glutamine = D-erythro-1-(imidazol-4-yl)glycerol 3-phosphate + 5-amino-1-(5-phospho-beta-D-ribosyl)imidazole-4-carboxamide + L-glutamate + H(+) [RHEA:24793]
  Location: Cytoplasm
  Evidence for the pathway: by sequence model
Step 6 of 9: Imidazoleglycerol-phosphate dehydratase, gene hisB (Bcep1808_0406), UniProt A4JAW5, EC 4.2.1.19
  D-erythro-1-(imidazol-4-yl)glycerol 3-phosphate = 3-(imidazol-4-yl)-2-oxopropyl phosphate + H2O [RHEA:11040]
  Location: Cytoplasm
  Evidence for the pathway: by sequence model

Pathway: L-histidine biosynthesis (amino-acid biosynthesis) in Burkholderia vietnamiensis (strain G4 / LMG 22486) (Burkholderia cepacia (strain R1808)).
